Curated chemical-gene interactions, Comparative Toxicogenomics Database
Organism: Danio rerio

The compound results in increased expression of mRNA:
- crhb, cyp19a1b, esr1, tshba (PMID 26735721)

The compound results in increased activity of protein:
- cat (PMID 26735721)

Compound: dechlorane plus (MeSH C526360)
